Caption: Reaction profiles for the TFA‐catalyzed reaction of TFTA with DFTAPB (green pathway) and comparison with the same TFA‐catalyzed reaction using F4An as modulator (black pathway), followed with an imine exchange with DFTAPB (Blue pathway). All energy values are given in kcal mol−1 and all data have been computed at the level of theory denoted as PCM(THF)‐M06‐2X/def2‐TZVP//PCM(THF)‐M06‐2X/def2‐SVP. For clarity, in the base Schiff formation, only structures involving the F4An modulator are shown
Paper: Unconventional Fast Room Temperature Synthesis of Covalent Organic Framework Single Crystals Unveiling Precise Structural Insights. Miguel Jiménez‐Duro, et al. Angew Chem Int Ed Engl. 2025 Jul 24;64(37). PMC12416481, F5
Pathway figure: Reaction profiles for the TFA‐catalyzed reaction of TFTA with DFTAPB (green pathway) and comparison with the same TFA‐catalyzed reaction using F4An as modulator (black pathway), followed with an imine exchange with DFTAPB (Blue pathway)
